Biosynthetic pathway of flavonoids
Integrated Metabolomic and Transcriptomic Analyses of the Flavonoid Biosynthetic Pathway in Relation to Color Mutation in Roses. Yun Xuan, et al. Biology (Basel). 2025 Oct;14(10). PMC12561831, F6

Biosynthetic pathway of flavonoids. Heatmaps displaying the expression levels of genes involved in flavonoid biosynthesis in the petals of AR and SR. PAL, phenylalanine ammonialyase; C4H, cinnamate-4-hydroxylase; COMT, caffeic acid 3-O-methyltransferase; 4CL, 4-coumarate-CoA ligase; CHS, chalcone synthase; CCoAOMT, caffeoyl-CoA O-methyltransferase; CHI, chalcone isomerase; F3′H, flavanone 3′-hydroxylase; F3H, flavanone 3-hydroxylase; FLS, flavonol synthase; DFR, dihydroflavonol 4-reductase; ANS, anthocyanin synthase; ANR, anthocyanin reductase; GT1, anthocyanidin 5, 3-O-glucosyltransferase; LAR, leucoanthocyanin reductase; 3GT, anthocyanidin 3-O-glucosyltransferase. The color scale represents log2(FPKM) values
